Neurotrophic tyrosine kinase, receptor, type 3 (gene NTRK3, UniProt Q96CY4, HMDBP09449, locus 15q25); also called SubName: Neurotrophic tyrosine kinase, receptor, type 3, isoform CRA_e

Organism: Homo sapiens
Type: enzyme
General function: Involved in transmembrane receptor protein tyrosine kinase activity
Domains: I-set (PF07679), LRRNT (PF01462)

Associated metabolites
Adenosine triphosphate; ADP

Gene Ontology
Component: integral to plasma membrane; integral to membrane; intrinsic to membrane; membrane part; cell part
Function: neurotrophin receptor activity; transmembrane receptor protein tyrosine kinase activity; protein tyrosine kinase activity; protein kinase activity; receptor activity; purine nucleoside binding; binding; catalytic activity; nucleoside binding; transferase activity; signal transducer activity; kinase activity; molecular transducer activity; transferase activity, transferring phosphorus-containing groups; protein binding; atp binding; adenyl ribonucleotide binding; adenyl nucleotide binding
Process: protein amino acid phosphorylation; signaling pathway; enzyme linked receptor protein signaling pathway; transmembrane receptor protein tyrosine kinase signaling pathway; metabolic process; phosphorylation; cell surface receptor linked signaling pathway; signaling; cellular metabolic process; phosphate metabolic process; phosphorus metabolic process

References
PMID 15489334